Caption: Proposed mechanism of AGP-like enriched fraction (AGPs) and ulvan action based on transcription of signaling pathway marker genes. AGPs activate the salicylic acid signaling pathway via isochorismate synthase 1 and the ethylene signaling pathway via ACC synthase. Ulvan activates the ethylene signaling pathway based on gene expression of βCHI and probably also jasmonic acid signaling pathway based on VSP expression. Full arrows indicate proven involvement of the pathways, and dashed arrows indicate likely involvement of the pathways.
Paper: Arabinogalactan Protein-Like Proteins From Ulva lactuca Activate Immune Responses and Plant Resistance in an Oilseed Crop. Tereza Přerovská, et al. Front Plant Sci. 2022;13:893858. PMC9164130, F6
Pathway figure: Arabinogalactan Protein-Like Proteins From Ulva lactuca Activate Immune Responses and Plant Resistance in an Oilseed Crop
